Pcdhb22 (MGI:MGI:2136760)
GO-CAM causal activity model. Organism: Mus musculus.

Other statements:
- Pcdhb22 (located in photoreceptor connecting cilium) [direct assay: PMID 18279309]